ochratoxin A
Oryctolagus cuniculus, Comparative Toxicogenomics Database, MeSH C025589

Interactions in context:
- [MT1A protein co-treated with MT2A protein] results in decreased susceptibility to ochratoxin A (PMID 24792326)
- [estrone sulfate co-treated with p-Aminohippuric Acid] inhibits the reaction [SLC22A6 protein results in increased uptake of ochratoxin A] (PMID 15251863)
- SLC22A6 protein results in increased uptake of ochratoxin A (PMID 15251863)
- [estrone sulfate co-treated with p-Aminohippuric Acid] inhibits the reaction [SLC22A8 protein results in increased uptake of ochratoxin A] (PMID 15251863)
- SLC22A8 protein results in increased uptake of ochratoxin A (PMID 15251863)

Effects on cell and tissue processes:
- [MT1A protein co-treated with MT2A protein] inhibits the reaction [ochratoxin A results in increased microglial cell activation], in Brain, Microglia, Cells, Cultured (PMID 24792326)
